Organism: Saccharomyces cerevisiae
Category: Metabolite Pathway / Metabolic

Summary:
The biosynthesis of unsaturated fatty acids begins with palmitic acid interacting with ATP and Coenzyme A through an acyl-CoA synthetase resulting in the release of AMP, diphosphate and palmitoyl-CoA. This compound then enters the cycle of unsaturated fatty acid elongation This cycle starts with the acyl-CoA reacting with a hydrogen ion and a malonyl-CoA through a 3-oxo-stearoyl-CoA synthase resulting in the release of a coenzyme A, a carbon dioxide molecule and a 3-oxoacyl-CoA. The 3-oxoacyl-CoA then reacts with a hydrogen ion and an NADPH through a 3-oxoacyl-CoA reductase resulting in the release of an NADP and a (3R)-3-hydroxy-acyl-CoA. The resulting compound then reacts with a trans-2-enoyl-CoA hydratase 2 resulting in the release of water and trans-2,3-dehydroacyl-CoA. This compound then reacts with a hydrogen ion and a NADPH through a enoyl-CoA reductase resulting in the release of a NADP and a new acyl-CoA. The cycle goes from palmitoyl-CoA-->stearoyl-CoA-->eicosanoyl-CoA-->docosanoyl-CoA-->tetracosanoyl-CoA-->hexacosanoyl-CoA. The long chain fatty acids are then incorporated into the sphingolipid pathway. The long chain fatty acid reacts with a phytosphingosine through a ceramide synthase resulting in the release of a hydrogen ion, a coenzyme A and a N-acyl-phytosphinganine.

Reactions and transport:
1. Coenzyme A + Palmitic acid + Adenosine triphosphate => Palmityl-CoA + Adenosine monophosphate + Pyrophosphate; catalyst: Acyl-CoA synthase (FAA4, FAA1, FAA3, FAT1, FAA2); EC 6.2.1.3
2. Palmityl-CoA + Hydrogen Ion + L-Serine => Coenzyme A + Carbon dioxide + 3-Dehydrosphinganine; catalyst: Serine palmitoyltransferase 1 (LCB1); EC 2.3.1.50
3. Hydrogen Ion + NADPH + 3-Dehydrosphinganine => Sphinganine + NADP; catalyst: 3-ketosphinganine reductase (TSC10); EC 1.1.1.102
4. Sphinganine + 2 Hydrogen Ion + Oxygen + ferrocytochrome b5 => Water + Phytosphingosine + ferricytochrome b5; catalyst: dihydrosphingosine C-4 hydroxylase (SUR2); EC 1.-.-.-
5. Palmityl-CoA + Hydrogen Ion + Malonyl-CoA => Coenzyme A + Carbon dioxide + 3-Oxooctadecanoyl-CoA; catalyst: 3-ketoacyl-CoA synthase ELO1 (ELO1); EC 2.3.1.199
6. Hydrogen Ion + NADPH + 3-Oxooctadecanoyl-CoA => (3R)-3-hydroxy-stearoyl-CoA + NADP; catalyst: 3-oxoacyl-[acyl-carrier-protein] reductase (OAR1); EC 1.1.1.100
7. (3R)-3-hydroxy-stearoyl-CoA => Water + (2E)-Octadecenoyl-CoA; catalyst: Peroxisomal hydratase-dehydrogenase-epimerase (FOX2); EC 4.2.1.119,1.1.1.n12
8. (2E)-Octadecenoyl-CoA + Hydrogen Ion + NADPH => Stearoyl-CoA + NADP; catalyst: 2-enoyl thioester reductase (ETR1); EC 1.3.1.10,1.3.1.38
9. Stearoyl-CoA + Hydrogen Ion + Malonyl-CoA => Coenzyme A + 3-oxoicosanoyl-CoA + Carbon dioxide; catalyst: 3-ketoacyl-CoA synthase ELO1 (ELO1)
10. 3-oxoicosanoyl-CoA + Hydrogen Ion + NADPH => NADP + (3R)-3-hydroxy-arachidoyl-CoA; catalyst: 3-oxoacyl-[acyl-carrier-protein] reductase (OAR1)
11. (3R)-3-hydroxy-arachidoyl-CoA => Water + (2E)-eicosenoyl-CoA; catalyst: Peroxisomal hydratase-dehydrogenase-epimerase (FOX2)
12. Hydrogen Ion + (2E)-eicosenoyl-CoA + NADPH => Eicosanoyl-CoA + NADP; catalyst: 2-enoyl thioester reductase (ETR1)
13. Eicosanoyl-CoA + Hydrogen Ion + Malonyl-CoA => Coenzyme A + Carbon dioxide + 3-oxodocosanoyl-CoA; catalyst: 3-ketoacyl-CoA synthase ELO1 (ELO1)
14. Hydrogen Ion + 3-oxodocosanoyl-CoA + NADPH => (3R)-3-hydroxy-docosanoyl-CoA + NADP; catalyst: 3-oxoacyl-[acyl-carrier-protein] reductase (OAR1)
15. (3R)-3-hydroxy-docosanoyl-CoA => Water + trans-docos-2-enoyl-CoA; catalyst: Peroxisomal hydratase-dehydrogenase-epimerase (FOX2)
16. trans-docos-2-enoyl-CoA + Hydrogen Ion + NADPH => NADP + Docosanoyl-CoA; catalyst: 2-enoyl thioester reductase (ETR1)
17. Hydrogen Ion + Docosanoyl-CoA + Malonyl-CoA => Coenzyme A + 3-oxotetracosanoyl-CoA + Carbon dioxide; catalyst: 3-ketoacyl-CoA synthase ELO1 (ELO1)
18. Hydrogen Ion + 3-oxotetracosanoyl-CoA + NADPH => (3R)-hydroxytetracosanoyl-CoA + NADP; catalyst: 3-oxoacyl-[acyl-carrier-protein] reductase (OAR1)
19. (3R)-hydroxytetracosanoyl-CoA => (2E)-lignocerenoyl-CoA + Water; catalyst: Peroxisomal hydratase-dehydrogenase-epimerase (FOX2)
20. (2E)-lignocerenoyl-CoA + Hydrogen Ion + NADPH => Tetracosanoyl-CoA + NADP; catalyst: 2-enoyl thioester reductase (ETR1); in Cytosol
21. Tetracosanoyl-CoA + Phytosphingosine => Coenzyme A + Hydrogen Ion + N-tetracosanoylphytosphingosine; catalyst: Ceramide synthase subunit LIP1 (LIP1)
22. Water + Stearoyl-CoA => Coenzyme A + Stearic acid + Hydrogen Ion; catalyst: Peroxisomal acyl-coenzyme A thioester hydrolase 1 (TES1); EC 3.1.2.2

Linked pathways:
Endocytosis

Proteins:
3-ketoacyl-CoA synthase ELO1 (ELO1, P39540); Long-chain-fatty-acid--CoA ligase 2 (FAA2, P39518); Serine palmitoyltransferase 1 (LCB1, P25045); 3-ketosphinganine reductase (TSC10, P38342); dihydrosphingosine C-4 hydroxylase (SUR2, P38992); Peroxisomal hydratase-dehydrogenase-epimerase (FOX2, Q02207); 3-oxoacyl-[acyl-carrier-protein] reductase (OAR1, P35731); Peroxisomal acyl-coenzyme A thioester hydrolase 1 (TES1, P41903); 2-enoyl thioester reductase (ETR1, P38071); long chain fatty acyl:CoA synthetase (FAA4, P47912); Very long-chain fatty acid transport protein (FAT1, P38225); Long-chain-fatty-acid--CoA ligase 3 (FAA3, P39002); Long-chain-fatty-acid--CoA ligase 1 (FAA1, P30624); Ceramide synthase subunit LIP1 (LIP1, A6ZN14); ferrocytochrome b5

Metabolites:
(2E)-Octadecenoyl-CoA; (2E)-eicosenoyl-CoA; (2E)-lignocerenoyl-CoA; (3R)-3-hydroxy-arachidoyl-CoA; (3R)-3-hydroxy-docosanoyl-CoA; (3R)-3-hydroxy-stearoyl-CoA; (3R)-hydroxytetracosanoyl-CoA; 3-Dehydrosphinganine; 3-Oxooctadecanoyl-CoA; 3-oxodocosanoyl-CoA; 3-oxoicosanoyl-CoA; 3-oxotetracosanoyl-CoA; Adenosine monophosphate; Adenosine triphosphate; Carbon dioxide; Coenzyme A; Docosanoyl-CoA; Eicosanoyl-CoA; Hydrogen Ion; L-Serine; Malonyl-CoA; N-tetracosanoylphytosphingosine; NADP; NADPH; Oxygen; Palmitic acid; Palmityl-CoA; Phytosphingosine; Pyrophosphate; Sphinganine; Stearic acid; Stearoyl-CoA; Tetracosanoyl-CoA; Water; ferricytochrome b5; trans-docos-2-enoyl-CoA

References:
PMID 12452424, PMID 12069845, PMID 12484746, PMID 16730802, PMID 16980694, PMID 11113186, PMID 16950653, PMID 7962057, PMID 8027063, PMID 10092594, PMID 11330035, PMID 8206942, PMID 22493507, PMID 9211877, PMID 8027068, PMID 8649379, PMID 9169870, PMID 24374639, PMID 7988550, PMID 9169868

Pathway: Biosynthesis of Unsaturated Fatty Acids (Tetracosanoyl-CoA) (SMP0002325, PW002404)